MNXR196946: reaction in the MetaNetX namespace

Reaction: (2E,4Z,5E)-2-hydroxy-7-oxo-(2-oxoethylidene)hepta-2,5-dienoate + H(+) = (E)-caffeyl aldehyde + O2
Mass and charge balanced.
Compounds:
- (2E,4Z,5E)-2-hydroxy-7-oxo-(2-oxoethylidene)hepta-2,5-dienoate (MNXM1368547; seedM:cpd34039), C9H7O5, charge -1, SMILES O=C/C=C/C(=C/C(=O)C(=O)[O-])CC=O
- H(+) (MNXM1; mnx:PROTON), H, charge 1, SMILES [H+]
- (E)-caffeyl aldehyde (MNXM4498; chebi:28323), C9H8O3, charge 0, SMILES O=C/C=C/C1=CC(O)=C(O)C=C1
- O2 (MNXM735438; chebi:15379), O2, charge 0, SMILES O=O

The same reaction in each source database:
- ModelSEED rxn46312: O2 + Caffeyl aldehyde = H+ + (2E,4Z,5E)-2-hydroxy-7-oxo-(2-oxoethylidene)hepta-2,5-dienoate
